Extrahepatic portal vein obstruction
KEGG disease H01687
Also called: Extrahepatic portal venous obstruction
Category: Digestive system disease

Extrahepatic portal vein obstruction (EHPVO) is a vascular disorder of liver characterized by obstruction and cavernomatous transformation of portal vein with or without the involvement of intrahepatic portal vein, splenic vein, or superior mesenteric vein. The most characteristic imaging manifestation is the formation of porto-portal collaterals that allow hepatopetal flow. Gradually there is organization and temporal evolution of thrombus with formation of portal collaterals termed "cavernoma" aiming to bypass the obstructed portal vein. Patients generally present in childhood with multiple episodes of variceal bleed and EHPVO is the predominant cause of paediatric portal hypertension (PHT) in developing countries.

## Classification
Human diseases in ICD-11 classification > 13 Diseases of the digestive system > Diseases of liver > DB98  Vascular disorders of the liver

## Comment
See also H01686 Idiopathic portal hypertension

## Cross-references
ICD-11: DB98.3

## References
Pargewar SS et al. Imaging and radiological interventions in extra-hepatic portal vein obstruction. World J Radiol 8:556-70 (2016) doi:10.4329/wjr.v8.i6.556
Arora A and Sarin SK. Multimodality imaging of primary extrahepatic portal vein obstruction (EHPVO): what every radiologist should know. Br J Radiol 88:20150008 (2015) doi:10.1259/bjr.20150008
Wani ZA et al. Extrahepatic portal vein obstruction and portal vein thrombosis in special situations: Need for a new classification. Saudi J Gastroenterol 21:129-38 (2015) doi:10.4103/1319-3767.157550
